EC 3.11.1.1: phosphonoacetaldehyde hydrolase (BRENDA)
Reaction: phosphonoacetaldehyde + H2O = acetaldehyde + phosphate
Class: Hydrolases > Acting on carbon-phosphorus bonds > Acting on carbon-phosphorus bonds (only sub-subclass identified to date)
Synonyms: hydrolase, phosphonoacetylaldehyde, phosphonatase, 2-phosphonoacetylaldehyde phosphonohydrolase, P-Ald hydrolase, 2-phosphonoacetaldehyde phosphonohydrolase
BRENDA pathways: degradation of aromatic, nitrogen containing compounds
KEGG pathways: Aminobenzoate degradation; Microbial metabolism in diverse environments; Phosphonate and phosphinate metabolism
MetaCyc pathways: 2-aminoethylphosphonate degradation I

Protein in Bacillus cereus: studied in [Olsen 1988, La Nauze 1977, La Nauze 1970, Lee 1992, Baker 1998, Morais 2000, Lahiri 2004, Szefczyk 2006, Szefczyk 2008]; AI-2 [Olsen 1992]; phnX (O31156) [Zhang 2002, Zhang 2004, Morais 2004]
Reaction and mechanism in Bacillus cereus: phosphonoacetaldehyde + H2O = acetaldehyde + phosphate (Schiff base mechanism) [Olsen 1988]; phosphonoacetaldehyde + H2O = acetaldehyde + phosphate (imine formation between the enzyme and its substrate) [La Nauze 1977]; phosphonoacetaldehyde + H2O = acetaldehyde + phosphate (double displacement mechanism proceeding via protonated Schiff base and phosphoenzyme intermediates. The mechanism involves P-C bond cleavage in a protonated Schiff base intermediate by in-line displacement by an enzyme nucleophile. Subsequent hydrolysis of the resultant acetaldehyde enamine and phosphoenzyme groups then yield acetaldehyde and phosphate) [Lee 1992]; phosphonoacetaldehyde + H2O = acetaldehyde + phosphate (mechanism involves Schiff base formation with Lys53 followed by phosphoryl transfer to Asp12 and at last hydrolysis at the imine and acyl phosphate phosphorus) [Baker 1998]; phosphonoacetaldehyde + H2O = acetaldehyde + phosphate (Schiff base formation with catalytic Lys and phosphonoacetaldehyde, PC-bond cleavage in the Schiff base takes place during the second partial reaction and liberation of the acetaldehyde from the resulting enamine occurs during the third partial reaction) [Olsen 1992]; phosphonoacetaldehyde + H2O = acetaldehyde + phosphate (bicovalent catalytic mechanism in which an active site nucleophile abstracts the phosphoryl group from the Schiff-base intermediate formed from Lys53 and phosphonoacetaldehyde) [Morais 2000]; phosphonoacetaldehyde + H2O = acetaldehyde + phosphate (mechanism, active site conformation during catalysis, Lys53 is involved) [Zhang 2002]; phosphonoacetaldehyde + H2O = acetaldehyde + phosphate (active site structure) [Zhang 2004]; phosphonoacetaldehyde + H2O = acetaldehyde + phosphate (mechanism, reaction pathway, Schiff base formation between an amine and a ketone in aqueous solution, active site model) [Morais 2004]; phosphonoacetaldehyde + H2O = acetaldehyde + phosphate (quantum chemical study of the imine formation reaction, which precedes P-C bond cleavage. The barrier of this reaction can be significantly lowered if the reaction is assisted by a water molecule and the substrate is protonated) [Szefczyk 2006]; phosphonoacetaldehyde + H2O = acetaldehyde + phosphate (alternative catalytic mechanism, involving proton transfer that triggers P-C bond cleavage, transition states, TSd1, TSm1, TSd2, TSm2, and theoretical QM/MM study using crystal structure of an inhibitor-bound enzyme, overview. The bond breaking process is facilitated by proton transfer from catalytic lysine residue to the substrate. The common catalytic mechanism involves formation of a Schiff base, overview) [Szefczyk 2008]
Natural substrates and products in Bacillus cereus: phosphonoacetylaldehyde + H2O -> acetaldehyde + phosphate (second step in the pathway by which Bacillus cereus metabolizes 2-aminoethylphosphonic acid) [Olsen 1988, La Nauze 1977, La Nauze 1970]; phosphonoacetylaldehyde + H2O -> acetaldehyde + phosphate [Lee 1992]; phosphonoacetaldehyde + H2O -> acetaldehyde + phosphate [Szefczyk 2008]
Substrates and products in Bacillus cereus: phosphonoacetylaldehyde + H2O -> acetaldehyde + phosphate [Olsen 1988, La Nauze 1977, Baker 1998, Olsen 1992, Morais 2000]; p-nitrophenylphosphate + H2O -> p-nitrophenol + phosphate (hydrolyzed at considerable lower rate than phosphonoacetaldehyde) [La Nauze 1970]; phosphonoacetylaldehyde + H2O -> acetaldehyde + phosphate (2-phosphonoacetaldehyde) [La Nauze 1970]; acetonyl phosphonate + H2O -> ? [Olsen 1992]; thiophosphonoacetaldehyde + H2O -> thiophosphate + acetaldehyde [Olsen 1992]; phosphonoacetaldehyde + H2O -> acetaldehyde + phosphate (i.e. Pald, cleavage via Schiff base intermediate formed with Lys53, bound substrate stabilizes the closed conformation of the active site, thus facilitating catalysis) [Zhang 2002]; phosphonoacetaldehyde + H2O => acetaldehyde + phosphate [Zhang 2004]; phosphonoacetaldehyde + H2O -> acetaldehyde + phosphate (i.e. Pald) [Morais 2004]; phosphonoacetaldehyde + H2O -> acetaldehyde + phosphate (catalysis within the core domain of phosphonatase requires the participation of loop 5 of the corresponding cap domain. Gly is an indispensable component) [Lahiri 2004]
Metals and ions in Bacillus cereus: Mg2+ (required) [Olsen 1988, La Nauze 1970]; Mg2+ (stabilizes the active homodimer form of the enzyme) [Olsen 1988]; copper (contains 0.3 gatom per molecular weight of 75000 Da) [La Nauze 1970]; Iron (contains trace amounts of iron) [La Nauze 1970]; Zinc (contains 0.4 gatom per molecular weight of 75000 Da) [La Nauze 1970]; Mg2+ (cofactor) [Morais 2000]; Mg2+ (required for catalysis) [Zhang 2002, Morais 2004]; Mg2+ (activates, required for catalysis, serves as a cofactor, binds via ligation to the loop 1 Asp12 carboxylate and Thr 14 backbone carbonyl and to the loop 4 Asp186carboxylate, the loop 4 Asp190 forms a hydrogen bond to the Mg(II) water ligand, Asp186 is essential while Asp190 simply enhances cofactor binding) [Zhang 2004]
Inhibitors (-) in Bacillus cereus: acetonylphosphonate [Olsen 1988]; NaBH4 (in presence of phosphonoacetaldehyde or acetaldehyde; no effect in absence of substrate or product) [Olsen 1988]; NaBH4 (in presence of phosphonoacetaldehyde or acetaldehyde) [La Nauze 1977]; CN- [La Nauze 1970]; NaCl [La Nauze 1970]; phosphite [La Nauze 1970]; S2- [La Nauze 1970]; SO32- [La Nauze 1970]; acetonylphosphonate (in presence of NH4+) [Olsen 1992]; fluorophosphate (competitive inhibitor) [Olsen 1992]; malonic semialdehyde (competitive inhibitor) [Olsen 1992]; phosphonoacetaldehyde (competitive inhibitor) [Olsen 1992]; phosphonoethanol (competitive inhibitor) [Olsen 1992]; 2,4-Dinitrophenylacetate (loss of activity due to acetylation of Ls53 with the inert compound, pH profile of inactivation) [Zhang 2002]; Trypsin (degradation) [Zhang 2002]; vinyl sulfonate (competitive, inhibition mechanism) [Morais 2004]
Ki in Bacillus cereus: inhibition kinetics [Zhang 2002]; 1.79 mM for vinyl sulfonate (pH 7.5, 25°C) [Morais 2004]
KM in Bacillus cereus: 0.04 mM for phosphonoacetaldehyde [Olsen 1988, La Nauze 1970]; kinetics [Zhang 2002]; 0.033 mM for phosphonoacetaldehyde (wild-type enzyme, pH 7.5, 25°C) [Zhang 2002, Zhang 2004]; 0.056 mM for phosphonoacetaldehyde (triple mutant K121R/K146R/K192R, pH 7.5, 25°C) [Zhang 2002]; 0.193 mM for phosphonoacetaldehyde (mutant K183A, pH 7.5, 25°C) [Zhang 2002]; 0.77 mM for phosphonoacetaldehyde (mutant K183L, pH 7.5, 25°C) [Zhang 2002]; kinetics, activity of mutant D186A is too low to measure Km accurately [Zhang 2004]; 0.054 mM for phosphonoacetaldehyde (mutant G185D/D190G, pH 7.5, 25°C) [Zhang 2004]; 0.072 mM for phosphonoacetaldehyde (mutant D12E, pH 7.5, 25°C) [Zhang 2004]; 0.52 mM for phosphonoacetaldehyde (mutant D190A, pH 7.5, 25°C) [Zhang 2004]; 0.033 mM for phosphonoacetaldehyde (wild-type enzyme, mutant C22S, and mutant Y128F/C22S, pH 7.5, 25°C) [Morais 2004]; 0.035 mM for phosphonoacetaldehyde (mutant Y128A, pH 7.5, 25°C) [Morais 2004]; 0.045 mM for phosphonoacetaldehyde (mutant Y128F, pH 7.5, 25°C) [Morais 2004]; 0.145 mM for phosphonoacetaldehyde (mutant H56A, pH 7.5, 25°C) [Morais 2004]; 0.53 mM for phosphonoacetaldehyde (mutant C22A, pH 7.5, 25°C) [Morais 2004]; 5.1 mM for phosphonoacetaldehyde (mutant M49L, pH 7.5, 25°C) [Morais 2004]; 0.033 mM for phosphonoacetaldehyde (25°C, pH 7.5, wild-type enzyme) [Lahiri 2004]; 0.175 mM for phosphonoacetaldehyde (25°C, pH 7.5, mutant enzyme H56Q) [Lahiri 2004]; 5.1 mM for phosphonoacetaldehyde (25°C, pH 7.5, mutant enzyme m49L) [Lahiri 2004]; 11 mM for phosphonoacetaldehyde (25°C, pH 7.5, mutant enzyme G50A) [Lahiri 2004]
kcat in Bacillus cereus: 16.7 s-1 for 2-phosphonoacetaldehyde [La Nauze 1970]; 0.012 s-1 for phosphonoacetaldehyde (mutant K183A, pH 7.5, 25°C) [Zhang 2002]; 0.046 s-1 for phosphonoacetaldehyde (mutant K183L, pH 7.5, 25°C) [Zhang 2002]; 1.28 s-1 for phosphonoacetaldehyde (triple mutant K121R/K146R/K192R, pH 7.5, 25°C) [Zhang 2002]; 6.08 s-1 for phosphonoacetaldehyde (triple mutant K121R/K146R/K192R, pH 7.5, 25°C) [Zhang 2002]; 15 s-1 for phosphonoacetaldehyde (wild-type enzyme, pH 7.5, 25°C) [Zhang 2002, Zhang 2004]; 0.000084 s-1 for phosphonoacetaldehyde (mutant D186A, pH 7.5, 25°C) [Zhang 2004]; 0.0012 s-1 for phosphonoacetaldehyde (mutant D12E, pH 7.5, 25°C) [Zhang 2004]; 0.022 s-1 for phosphonoacetaldehyde (mutant D190A, pH 7.5, 25°C) [Zhang 2004]; 1.7 s-1 for phosphonoacetaldehyde (mutant G185D/D190G, pH 7.5, 25°C) [Zhang 2004]; 0.075 s-1 for phosphonoacetaldehyde (mutant H56A, pH 7.5, 25°C) [Morais 2004]; 0.077 s-1 for phosphonoacetaldehyde (mutant Y128A, pH 7.5, 25°C) [Morais 2004]; 1.95 s-1 for phosphonoacetaldehyde (mutant C22A, pH 7.5, 25°C) [Morais 2004]; 2.11 s-1 for phosphonoacetaldehyde (mutant Y128F/C22S, pH 7.5, 25°C) [Morais 2004]; 2.21 s-1 for phosphonoacetaldehyde (mutant Y128F, pH 7.5, 25°C) [Morais 2004]; 2.26 s-1 for phosphonoacetaldehyde (mutant C22S, pH 7.5, 25°C) [Morais 2004]; 2.94 s-1 for phosphonoacetaldehyde (mutant C22S, pH 7.5, 25°C) [Morais 2004]; 2.94 s-1 for phosphonoacetaldehyde (mutant Y128F, pH 7.5, 25°C) [Morais 2004]; 2.94 s-1 for phosphonoacetaldehyde (mutant Y128F/C22S, pH 7.5, 25°C) [Morais 2004]; 15 s-1 for phosphonoacetaldehyde (wild-type enzyme and mutant M49L, pH 7.5, 25°C) [Morais 2004]; 0.00247 s-1 for phosphonoacetaldehyde (25°C, pH 7.5, mutant enzyme m49L) [Lahiri 2004]; 0.006 s-1 for phosphonoacetaldehyde (25°C, pH 7.5, mutant enzyme H56Q) [Lahiri 2004]; 0.0071 s-1 for phosphonoacetaldehyde (25°C, pH 7.5, mutant enzyme G50A) [Lahiri 2004]; 0.25 s-1 for phosphonoacetaldehyde (25°C, pH 7.5, wild-type enzyme) [Lahiri 2004]
Specific activity in Bacillus cereus: 13.9 µmol/min/mg [La Nauze 1970]
Variants in Bacillus cereus: K121R/K146R/K192R (site-directed mutagenesis, reduced activity compared to the wild-type enzyme) [Zhang 2002]; K183A (site-directed mutagenesis, highly reduced activity compared to the wild-type enzyme, Lys183 is probably important in maintaining the active site environment) [Zhang 2002]; K183L (site-directed mutagenesis, highly reduced activity compared to the wild-type enzyme, Lys183 is probably important in maintaining the active site environment) [Zhang 2002]; D12A (site-directed mutagenesis, catalytically inactive mutant) [Zhang 2004]; D186A (site-directed mutagenesis, highly reduced activity) [Zhang 2004]; D186A/D190A (site-directed mutagenesis, inactive mutant) [Zhang 2004]; D186E (site-directed mutagenesis, very highly reduced activity) [Zhang 2004]; D190A (site-directed mutagenesis, reduced activity) [Zhang 2004]; G185D/D190G (site-directed mutagenesis, reduced activity) [Zhang 2004]; C22A (site-directed mutagenesis, highly reduced activity compared to the wild-type enzyme) [Morais 2004]; C22S (site-directed mutagenesis, reduced activity compared to the wild-type enzyme) [Morais 2004]; H56A (site-directed mutagenesis, very highly reduced activity compared to the wild-type enzyme) [Morais 2004]; M49L (site-directed mutagenesis, very highly reduced activity compared to the wild-type enzyme) [Morais 2004]; Y128A (site-directed mutagenesis, highly reduced activity compared to the wild-type enzyme) [Morais 2004]; Y128F (site-directed mutagenesis, reduced activity compared to the wild-type enzyme) [Morais 2004]; Y128F/C22S (site-directed mutagenesis, reduced activity compared to the wild-type enzyme) [Morais 2004]; G50A (kcat/Km is 12820fold lower than wild-type value) [Lahiri 2004]; G50P (inactive mutant protein) [Lahiri 2004]; G50V (inactive mutant protein) [Lahiri 2004]; H56Q (kcat/Km is 238fold lower than wild-type value) [Lahiri 2004]; K53A (inactive mutant protein) [Lahiri 2004]; K53R (inactive mutant protein) [Lahiri 2004]; M49L (kcat/Km is 17241fold lower than wild-type value) [Lahiri 2004]
Subunits in Bacillus cereus: dimer (2 * 33000-37000, similar subunits, SDS-PAGE) [La Nauze 1970]
Molecular weight in Bacillus cereus: 68000 Da (nondenaturing PAGE) [La Nauze 1970]; 83000 Da (gel filtration) [La Nauze 1970]
pH optimum in Bacillus cereus: 8-9 [La Nauze 1970]; 6-8 [Olsen 1992]; 7.5 (assay at) [Zhang 2004, Morais 2004]
pH range in Bacillus cereus: 6.5-10 (pH 6.5: about 35% of maximal activity, pH 10.0: about 30% of maximal activity) [La Nauze 1970]
Temperature optimum in Bacillus cereus: 45 °C [La Nauze 1970]; 25 °C (assy at) [Zhang 2004]; 25 °C (assay at) [Morais 2004]
Temperature range in Bacillus cereus: 30-55 °C (30°C: about 50% of maximal activity, 55°C: about 45% of maximal activity) [La Nauze 1970]
pH stability in Bacillus cereus: 6 (protonation of the active site Lys is the cause for loss of activity) [Olsen 1992]; 8 (deprotonation of the active site Cys may be the cause for the loss of enzyme activity) [Olsen 1992]
Thermal stability in Bacillus cereus: 35 °C (rapid loss loss of activity in absence of Mg2+) [La Nauze 1970]; 45 °C (heat-labile, even in presence of 5 mM Mg2+) [La Nauze 1970]
Stability in Bacillus cereus: inactivation in absence of Mg2+ is aggravated at higher pH or when either EDTA or Ca2+ is added [La Nauze 1970]; repeated freezing and thawing causes rapid loss of activity [La Nauze 1970]
Storage in Bacillus cereus: -20°C, stable for several months [La Nauze 1970]
Crystal structure in Bacillus cereus: crystal structure of the homodimeric enzyme complexed with the phosphate analogue tungstate and Mg2+ [Morais 2000]; 10 mg/ml wild-type and mutant D12A enzymes complexed with Mg2+ only or with Mg2+ and substrate, in 1 mM HEPES, 10 mM MgCl2, 0.1 mM DTT, pH 7.5, 4°C, hanging drop vapour diffusion method, equal volume of protein and reservoir solution, the latter containing 30% PEG 4000, 100 mM Tris-HCl, pH 7.4, 100 mM MgCl2, 1 week, against the reservoir well solution additionally with 20% glycerol before data collection, X-ray diffraction structure determination and analysis at 2.3-2.55 A [Zhang 2004]; 10 mg/ml purified recombinant wild-type and mutant enzymes, complexed with Mg2+ only or with Mg2+ and inhibitor vinyl sulfonate, in 1 mM HEPES, 10 mM MgCl2, 0.1 mM DTT, pH 7.5, 4°C, hanging drop vapour diffusion method, equal volume of protein and reservoir solution, the latter containing 30% PEG 4000, 100 mM Tris-HCl, pH 7.4, 100 mM MgCl2, 1 week, against the reservoir well solution additionally with 20% glycerol before data collection, X-ray diffraction structure determination and analysis at 2.4-2.8 A resolution [Morais 2004]; mutant enzymes [Lahiri 2004]
Cloning in Bacillus cereus: expression of wild-type and mutant enzymes in Escherichia coli JM109 [Zhang 2002]; expression of wild-type and mutant enzymes in Escherichia coli [Zhang 2004, Morais 2004]
Purification in Bacillus cereus: recombinant wild-type and mutant enzymes from Escherichia coli [Morais 2004]
Renaturation in Bacillus cereus: expression of mutant enzymes in escherichia coli [Lahiri 2004]
Names used in Bacillus cereus: 2-phosphonoacetaldehyde phosphonohydrolase [Zhang 2002]; phosphonatase [Zhang 2002, Zhang 2004, Morais 2004, Lahiri 2004]

Protein in Pseudogymnoascus pannorum: A0A093YC30 (i.e. Geomyces pannorum strain P11, a psychrophilic fungal strain) [Klimek-Ochab 2014]
Natural substrates and products in Pseudogymnoascus pannorum: phosphonoacetaldehyde + H2O -> acetaldehyde + phosphate [Klimek-Ochab 2014]
Function in Pseudogymnoascus pannorum: metabolism (the enzyme is involved in biodegradation pathway of ciliatine or 2-aminoethylphosphonic acid, a two-step process. The first reaction reported as transamination is carried out by 2-aminoethylphosphonic acid transaminase and leads to the formation of phosphonoacetaldehyde and corresponding amino acid. The next step includes hydrolytic cleavage of the C-P bond within the phosphonoacetaldehyde molecule and results in formation of inorganic phosphate and acetaldehyde, carried out by the phosphonoacetaldehyde hydrolase. The phophonoacetaldehyde hydrolase hydrolyzes) [Klimek-Ochab 2014]; physiological function (the enzyme is involved in biodegradation pathway of ciliatine or 2-aminoethylphosphonic acid) [Klimek-Ochab 2014]
Source tissue in Pseudogymnoascus pannorum: mycelium [Klimek-Ochab 2014]
pH optimum in Pseudogymnoascus pannorum: 8 (assay at) [Klimek-Ochab 2014]
Temperature optimum in Pseudogymnoascus pannorum: 10 °C (assay at) [Klimek-Ochab 2014]
Names used in Pseudogymnoascus pannorum: phosphonatase [Klimek-Ochab 2014]

Protein in Pseudomonas aeruginosa: A237 [Dumora 1997]; studied in [Dumora 1991]
Natural substrates and products in Pseudomonas aeruginosa: phosphonoacetylaldehyde + H2O -> acetaldehyde + phosphate [Dumora 1997]
Activators (+) in Pseudomonas aeruginosa: n-butylphosphonic acid (activates at low concentrations, inhibits at high concentrations. Allosteric model involving two different classes of sites for n-butylphosphonic acid) [Dumora 1991]
Inhibitors (-) in Pseudomonas aeruginosa: n-butylphosphonic acid (activates at low concentrations, inhibits at high concentrations. Allosteric model involving two different classes of sites for n-butylphosphonic acid) [Dumora 1991]
Cloning in Pseudomonas aeruginosa: expression in Escherichia coli [Dumora 1997]

Protein in Salmonella enterica subsp. enterica serovar Typhimurium: studied in [Baker 1998]
Reaction and mechanism in Salmonella enterica subsp. enterica serovar Typhimurium: phosphonoacetaldehyde + H2O = acetaldehyde + phosphate (mechanism involves Schiff base formation with Lys53 followed by phosphoryl transfer to Asp11 and at last hydrolysis at the imine and acyl phosphate phosphorus) [Baker 1998]
Substrates and products in Salmonella enterica subsp. enterica serovar Typhimurium: phosphonoacetylaldehyde + H2O -> acetaldehyde + phosphate [Baker 1998]
Cloning in Salmonella enterica subsp. enterica serovar Typhimurium: high-level-expression in E coli [Baker 1998]

Protein in Bacillus cereus AI-2: AI-2 [Olsen 1992]
Substrates and products in Bacillus cereus AI-2: acetonyl phosphonate + H2O -> ? [Olsen 1992]; phosphonoacetylaldehyde + H2O -> acetaldehyde + phosphate [Olsen 1992]; thiophosphonoacetaldehyde + H2O -> thiophosphate + acetaldehyde [Olsen 1992]

Protein in Roseovarius nubinhibens: DSM 15170 [Cooley 2011]
Natural substrates and products in Roseovarius nubinhibens: phosphonoacetaldehyde + H2O -> acetaldehyde + phosphate [Cooley 2011]
Function in Roseovarius nubinhibens: metabolism (the enzyme is involved in the phosphonatase pathway of 2-aminoethylphosphonic acid degradation, overview) [Cooley 2011]
Names used in Roseovarius nubinhibens: phosphonatase [Cooley 2011]

Protein in Pseudomonas aeruginosa A237: A237 [Dumora 1997]; studied in [Dumora 1991]
Natural substrates and products in Pseudomonas aeruginosa A237: phosphonoacetylaldehyde + H2O -> acetaldehyde + phosphate [Dumora 1997]

Protein in Klebsiella aerogenes: 2-aminoethylphosphonic acid:pyruvate aminotransferase and phosphonoacetaldehyde hydrolase activities are induced when cells are both phosphate limited and supplied with 2-aminoethylphosphonic acid as sole source of phosphorus in the culture medium. Neither enzyme is induced in phosphate-replete medium, or in medium where both 2-aminoethylphosphoonic acid and phosphate are supplied [Ternan 1998]
Activators (+) in Klebsiella aerogenes: 2-Aminoethylphosphonic acid (both 2-aminoethylphosphonic acid:pyruvate aminotransferase and phosphonoacetaldehyde hydrolase activities are inducible by the presence of 2-aminoethylphosphonic acid in the culture medium) [Ternan 1998]

Protein in Pseudomonas putida: strain NG2 can utilize 2-aminoethylphosphonic acid as sole carbon and energy, nitrogen and phosphorus source. Both 2-aminoethylphosphonic acid:pyruvate aminotransferase and phosphonoacetaldehyde hydrolase activities are inducible by the presence of 2-aminoethylphosphonic acid in the culture medium [Ternan 1998]
Activators (+) in Pseudomonas putida: 2-Aminoethylphosphonic acid (both 2-aminoethylphosphonic acid:pyruvate aminotransferase and phosphonoacetaldehyde hydrolase activities are inducible by the presence of 2-aminoethylphosphonic acid in the culture medium) [Ternan 1998]

Protein in Pseudogymnoascus pannorum VKM F-3808: A0A093YC30 (i.e. Geomyces pannorum strain P11, a psychrophilic fungal strain) [Klimek-Ochab 2014]
Natural substrates and products in Pseudogymnoascus pannorum VKM F-3808: phosphonoacetaldehyde + H2O -> acetaldehyde + phosphate [Klimek-Ochab 2014]

Protein in Klebsiella aerogenes IFO 12010: 2-aminoethylphosphonic acid:pyruvate aminotransferase and phosphonoacetaldehyde hydrolase activities are induced when cells are both phosphate limited and supplied with 2-aminoethylphosphonic acid as sole source of phosphorus in the culture medium. Neither enzyme is induced in phosphate-replete medium, or in medium where both 2-aminoethylphosphoonic acid and phosphate are supplied [Ternan 1998]

Protein in Pseudomonas putida NG2: strain NG2 can utilize 2-aminoethylphosphonic acid as sole carbon and energy, nitrogen and phosphorus source. Both 2-aminoethylphosphonic acid:pyruvate aminotransferase and phosphonoacetaldehyde hydrolase activities are inducible by the presence of 2-aminoethylphosphonic acid in the culture medium [Ternan 1998]

References:
[Olsen 1988] Olsen, D.B.; Hepburn, T.W.; Moos, M.; Mariano, P.S.; Dunaway-Mariano, D. Investigation of the Bacillus cereus phosphonoacetaldehyde hydrolase. Evidence for a Schiff base mechanism and sequence analysis of an active-site peptide containing the catalytic lysine residue (1988), Biochemistry, 27, 2229-2234.
[La Nauze 1977] La Nauze, J.M.; Coggins, J.R.; Dixon, H.B.F. Aldolase-like imine formation in the mechanism of action of phosphonoacetaldehyde hydrolase (1977), Biochem. J., 165, 409-411.
[La Nauze 1970] La Nauze, J.M.; Rosenberg, H.; Shaw, D.C. The enzyme cleavage of the carbon-phosphorous bond: purification and properties of phosphonatase (1970), Biochim. Biophys. Acta, 212, 332-350.
[Lee 1992] Lee, S.L.; Hepburn, T.W.; Swartz, W.H.; Ammon, H.L.; Mariano, P.S.; Dunaway-Mariano, D. Stereochemical probe for the mechanism of P-C bond cleavage catalyzed by the Bacillus cereus phosphonoacetaldehyde hydrolase (1992), J. Am. Chem. Soc., 114, 7346-7354.
[Dumora 1997] Dumora, C.; Marche, M.; Doignon, F.; Aigle, M.; Cassaigne, A.; Crouzet, M. First characterization of the phosphonoacetaldehyde hydrolase gene of Pseudomonas aeruginosa (1997), Gene, 197, 405-412.
[Baker 1998] Baker, A.S.; Ciocci, M.J.; Metcalf, W.W.; Kim, J.; Babbitt, P.C.; Wanner, B.L.; Martin, B.M.; Dunaway-Mariano, D. Insight into the mechanism of catalysis by the P-C cleaving enzyme phosphonoacetaldehyde hydrolase derived from gene sequence analysis and mutagenesis (1998), Biochemistry, 37, 9305-9315.
[Olsen 1992] Olsen, D.B.; Hepburn, T.W.; Lee, S.l.; Martin, B.M.; Mariano, P.S.; Dunaway-Mariano, D. Investigation of the substrate binding and catalytic groups of the P-C bond cleaving enzyme, phosphonoacetaldehyde hydrolase (1992), Arch. Biochem. Biophys., 296, 144-151.
[Morais 2000] Morais, M.C.; Zhang, W.; Baker, A.S.; Zhang, G.; Dunaway-Mariano, D.; Allen, K.N. The crystal structure of Bacillus cereus phosphonoacetaldehyde hydrolase insight into catalysis of phosphorus bond cleavage and catalytic diversification within the HAD enzyme superfamily (2000), Biochemistry, 39, 10385-10396.
[Zhang 2002] Zhang, G.; Mazurkie, A.S.; Dunaway-Mariano, D.; Allen, K.N. Kinetic evidence for a substrate-induced fit in phosphonoacetaldehyde hydrolase catalysis (2002), Biochemistry, 41, 13370-13377.
[Zhang 2004] Zhang, G.; Morais, M.C.; Dai, J.; Zhang, W.; Dunaway-Mariano, D.; Allen, K.N. Investigation of metal ion binding in phosphonoacetaldehyde hydrolase identifies sequence markers for metal-activated enzymes of the HAD enzyme superfamily (2004), Biochemistry, 43, 4990-4997.
[Morais 2004] Morais, M.C.; Zhang, G.; Zhang, W.; Olsen, D.B.; Dunaway-Mariano, D.; Allen, K.N. X-ray crystallographic and site-directed mutagenesis analysis of the mechanism of Schiff-base formation in phosphonoacetaldehyde hydrolase catalysis (2004), J. Biol. Chem., 279, 9353-9361.
[Dumora 1991] Dumora, C.; Lacoste, A.M.; Cassaigne, A.; Mazat, J.P. Allosteric regulation of phosphonoacetaldehyde hydrolase by n-butylphosphonic acid (1991), Biochem. J., 280, 557-559.
[Lahiri 2004] Lahiri, S.D.; Zhang, G.; Dai, J.; Dunaway-Mariano, D.; Allen, K.N. Analysis of the substrate specificity loop of the HAD superfamily cap domain (2004), Biochemistry, 43, 2812-2820.
[Ternan 1998] Ternan, N.G.; Quinn, J.P. Phosphate starvation-independent 2-aminoethylphosphonic acid biodegradation in a newly isolated strain of Pseudomonas putida, NG2 (1998), Syst. Appl. Microbiol., 21, 346-352.
[Szefczyk 2006] Szefczyk, B.; Kedzierski, P.; Sokalski, W.A.; Leszczynski, J. Theoretical insights into catalysis by phosphonoacetaldehyde hydrolase (2006), Mol. Phys., 104, 2203-2211.
[Szefczyk 2008] Szefczyk, B. Towards understanding phosphonoacetaldehyde hydrolase: an alternative mechanism involving proton transfer that triggers P-C bond cleavage (2008), Chem. Commun. (Camb. ), 2008, 4162-4164.
[Cooley 2011] Cooley, N.A.; Kulakova, A.N.; Villarreal-Chiu, J.F.; Gilbert, J.A.; McGrath, J.W.; Quinn, J.P. Phosphonoacetate biosynthesis: in vitro detection of a novel NADP(+)-dependent phosphonoacetaldehyde-oxidizing activity in cell-extracts of the marine Roseovarius nubinhibens ISM (2011), Microbiology, 80, 335-340.
[Klimek-Ochab 2014] Klimek-Ochab, M.; Mucha, A.; Zymanczyk-Duda, E. 2-Aminoethylphosphonate utilization by the cold-adapted Geomyces pannorum P11 strain (2014), Curr. Microbiol., 68, 330-335.